# TNFAIP1 (TNF alpha induced protein 1)

Organism: Homo sapiens
Source: UbiBrowser, known E3 ligase substrates

E3 family: BTB_OTHER

Substrates (2):
- CSNK2B (casein kinase 2 beta): Taken together, these data indicate that TNFAIP1 induced degradation of CSNK2B via the Cul3/TNFAIP1 ubiquitin ligase complex.; PMID 31901862
- RHOA (ras homolog family member A): The BCR(BACURD2) E3 ubiquitin ligase complex mediates the ubiquitination of RHOA, leading to its degradation by the proteasome, thereby regulating the actin cytoskeleton and cell migration
